Pathway: methylglyoxal degradation
Organism: Vibrio cholerae serotype O1 (strain ATCC 39541 / Classical Ogawa 395 / O395)

Class: Secondary metabolite metabolism

Sub-pathway: (R)-lactate from methylglyoxal
Step 2 of 2: Hydroxyacylglutathione hydrolase, gene gloB (VC0395_A1828), UniProt A5F635, EC 3.1.2.6
  an S-(2-hydroxyacyl)glutathione + H2O = a 2-hydroxy carboxylate + glutathione + H(+) [RHEA:21864]
  Cofactors: Zn(2+)
  Evidence for the pathway: by sequence model
